A drug

Properties:
* Formula: HSO3. Na
* Exact mass: 103.9544
* Mol weight: 104.06

Efficacy:
* Pharmaceutic aid (stabilizing)

This drug is Sodium bisulfite (JP19).
KEGG drug D02059

Classification:
* Drugs listed in the Japanese Pharmacopoeia > Chemicals

Cross-references:
* CAS: 7631-90-5
* PubChem: 7849121
* ChEBI: 26709
* LigandBox: D02059
* J-GLOBAL: J134.329G
